CAZyme families acting on glycoalkaloid
=======================================

Family to substrate map curated by dbCAN from CAZy.

GH1: strictosidine beta-glucosidase (EC 3.2.1.105); acts on strictosidine (monoterpene indole alkaloids)
GH10: tomatinase (EC 3.2.1.-); acts on alpha-tomatine (glycoalkaloids)
GH1: raucaffricine beta-glucosidase (EC 3.2.1.125); acts on Raucaffricine (glucoalkaloid)
GH2: glycyrrhizin b-glucuronidase (EC 3.2.1.128)
GH3: terpenoid b-1,2-glucosidase (EC 3.2.1.-)
GH3: hesperidin 6-O-a-rhamnosyl-b-glucosidase (EC 3.2.1.168)
GH3: tomatin b-1,2-glucosidase (EC 3.2.1.-)